Pathway figure: Signaling pathways that lead from activated KIT and aggregated FcERI to mast cell responses
Paper: Mechanisms of mast cell signaling in anaphylaxis. Dean D. Metcalfe, et al. J Allergy Clin Immunol. ;124(4):639-648. PMC2788154, FIG 1
Automatic matches of the figure's words to Homo sapiens gene names (unchecked): KIT, LAT, LAT2, SRC, GRB2, LYN, SYK, GAB2, VAV1, BTK, JAK2, STAT1, STAT3

Caption: Signaling pathways that lead from activated KIT and aggregated FcϵRI to mast cell responses. Aggregation of IgE-occupied FcϵRI induces activation of the Src family tyrosine kinase Lyn, whereas stem cell factor–induced dimerization of KIT induces activation of its intrinsic kinase. Phosphorylation (indicated by red circles) of tyrosine residues in the intracellular domains of each of these receptors recruits SH2 domain–containing signaling molecules. In the case of FcϵRI, Syk is recruited through FcϵRI by ITAMs contained in γ chain cytoplasmic domains. Resulting activation of Syk leads to phosphorylation of LAT and LAT2. These proteins then serve as scaffolds for multimolecular signaling complexes for the binding of cytosolic adapter molecules, such as Gads, Grb2, SLP76, and SHC; guanosine triphosphate exchangers, including Sos and Vav1; and the signaling enzymes PLCγ1 and PLCγ2. PLCγ catalyzes the hydrolysis of PIP2 to yield diacylglycerol (DAG) and inositol trisphosphate (IP3), which, respectively, result in the activation of protein kinase C (PKC) and the liberation of intracellular calcium. These signals lead to mast cell degranulation and eicosanoid generation and contribute to activation of transcription factors required for cytokine and chemokine production. In parallel, PI3K is activated after binding to Gab2 on phosphorylation of this cytosolic adapter molecule by Fyn, Syk, or both; phosphorylation of the p85 adapter subunit of PI3K; and activation of the catalytic subunit by small guanosine triphosphate (GTP)–binding proteins. In the case of KIT, the p85 subunit directly binds to the phosphorylated molecule. The subsequent formation of membrane-associated phosphatidylinositol 3,4,5-trisphosphate (PIP3) results in the recruitment of pleckstrin homology (PH) domain–containing signaling molecules, such as Btk and PLD. PI3K-regulated pathways serve to enhance/maintain LAT/PLCγ1-regulated degranulation. KIT- and FcϵRI-mediated activation of the Ras–Raf–mitogen-activated protein kinase (MAPK) pathway after Sos- and Vav-regulated guanosine diphosphate (GDP)–GTP exchange of Ras contributes to these processes. MAPK–extracellular signal-regulated kinase (ERK) 1/2 signaling also regulates phospholipase A2 (PLA2) activation, which leads to the generation of eicosanoids. LAT2 can both upregulate and downregulate antigen-mediated responses and appears to be required for KIT to enhance FcϵRI-dependent degranulation. In addition to its role in mast cell mediator release, KIT signaling regulates mast cell proliferation, differentiation, survival, migration, and adhesion. JAK, Janus kinase; STAT, signal transducer and activator of transcription. For other abbreviations, please refer to text. This figure is based on one published in the article by Gilfillan and Rivera.
